Caption: Pathway analysis of t-test significant metabolites. (A) Glyoxylate and dicarboxylate metabolism. (B) Citric acid (TCA) cycle. (C) Linoleic acid metabolism. (D) Long-chain fatty acid synthesis. Data represent mean ± SEM. * P < 0.05. N = 12/group.
Paper: Exercise-Induced Alterations in Skeletal Muscle, Heart, Liver, and Serum Metabolome Identified by Non-Targeted Metabolomics Analysis. Joseph W. Starnes, et al. Metabolites. 2017 Sep;7(3):40. PMC5618325, F4
Pathway figure: Pathway analysis of t-test significant metabolites
